# SDE2
Organism: Homo sapiens
Identifier: Q6IQ49
Protein name: Splicing regulator SDE2

Regulation collected from pathway and interaction resources:
ATM (Serine-protein kinase ATM) acts on SDE2 [SPIKE; PMID 17525332]
CRBN+CUL4A+DDB1+RBX1 complex inhibits SDE2 [SIGNOR; PMID 27906959]
DTL (Denticleless protein homolog) inhibits SDE2 [SIGNOR; PMID 27906959]
FOXP3 (Forkhead box protein P3) regulates transcription of SDE2 [HTRIdb; PMID 20554955]

Intercellular roles and location: intracellular